4-O-beta-D-Glucosyl-4-hydroxycinnamate (cpd02694) in ModelSEED biochemistry

formula C15H17O8, charge -1, mass 325.0; SMILES O=C([O-])/C=C/c1ccc(O[C@@H]2O[C@H](CO)[C@@H](O)[C@H](O)[C@H]2O)cc1; InChIKey LJFYQZQUAULRDF-FDGSXQGBSA-M

Synonyms: (2E)-3-[4-(beta-D-glucopyranosyloxy)phenyl]acrylate; (2E)-3-[4-(beta-D-glucopyranosyloxy)phenyl]prop-2-enoate; 4-O-(beta-D-glucosyl)-trans-4-coumarate

KEGG C04415; MetaCyc CPD-457; ChEBI 79066

Formed in:
- UDP-glucose + 4-Coumarate => UDP + H+ + 4-O-beta-D-Glucosyl-4-hydroxycinnamate (rxn02117, EC 2.4.1.126)
- 4-Coumarate + UDP-GLUCOSE => UDP + H+ + 4-O-beta-D-Glucosyl-4-hydroxycinnamate (rxn17508, EC 2.4.1.126)